UDP-N-acetyl-alpha-D-glucosamine biosynthesis in Pseudoalteromonas atlantica (strain T6c / ATCC BAA-1087)

Class: Nucleotide-sugar biosynthesis

Sub-pathway: N-acetyl-alpha-D-glucosamine 1-phosphate from alpha-D-glucosamine 6-phosphate (route II)
Step 2 of 2: Bifunctional protein GlmU, gene glmU (Patl_3879), UniProt Q15P09, EC 2.7.7.23, 2.3.1.157
  alpha-D-glucosamine 1-phosphate + acetyl-CoA = N-acetyl-alpha-D-glucosamine 1-phosphate + CoA + H(+) [RHEA:13725]
  N-acetyl-alpha-D-glucosamine 1-phosphate + UTP + H(+) = UDP-N-acetyl-alpha-D-glucosamine + diphosphate [RHEA:13509]
  Cofactors: Mg(2+)
  Location: Cytoplasm
  Function: Catalyzes the last two sequential reactions in the de novo biosynthetic pathway for UDP-N-acetylglucosamine (UDP-GlcNAc). The C-terminal domain catalyzes the transfer of acetyl group from acetyl coenzyme A to glucosamine-1-phosphate (GlcN-1-P) to produce N-acetylglucosamine-1-phosphate (GlcNAc-1-P), which is converted into UDP-GlcNAc by the transfer of uridine 5-monophosphate (from uridine 5-triphosphate), a reaction catalyzed by the N-terminal domain.
  Evidence for the pathway: by sequence model

Sub-pathway: UDP-N-acetyl-alpha-D-glucosamine from N-acetyl-alpha-D-glucosamine 1-phosphate
Step 1 of 1: Bifunctional protein GlmU, gene glmU (Patl_3879), UniProt Q15P09, EC 2.7.7.23, 2.3.1.157
  alpha-D-glucosamine 1-phosphate + acetyl-CoA = N-acetyl-alpha-D-glucosamine 1-phosphate + CoA + H(+) [RHEA:13725]
  N-acetyl-alpha-D-glucosamine 1-phosphate + UTP + H(+) = UDP-N-acetyl-alpha-D-glucosamine + diphosphate [RHEA:13509]
  Cofactors: Mg(2+)
  Location: Cytoplasm
  Function: Catalyzes the last two sequential reactions in the de novo biosynthetic pathway for UDP-N-acetylglucosamine (UDP-GlcNAc). The C-terminal domain catalyzes the transfer of acetyl group from acetyl coenzyme A to glucosamine-1-phosphate (GlcN-1-P) to produce N-acetylglucosamine-1-phosphate (GlcNAc-1-P), which is converted into UDP-GlcNAc by the transfer of uridine 5-monophosphate (from uridine 5-triphosphate), a reaction catalyzed by the N-terminal domain.
  Evidence for the pathway: by sequence model
